fa11 (cpd11431) in ModelSEED biochemistry

formula C17H33O2, charge -1, mass 269.0

Synonyms: Fatty acid (Iso-C17:0)

BiGG fa11

Formed in:
- 12 NADPH + 17 H+ + 6 Malonyl-CoA + Isovaleryl-CoA <=> 5 H2O + 12 NADP + 7 CoA + 6 CO2 + fa11 (rxn05275)
- H2O + Phosphatidylethanolamine <=> 0.065 Palmitate + 0.01 ocdca + 0.06 fa1 + 0.065 fa11 + 0.165 fa3 + 0.075 fa6 + 0.19 hexadecenoate + 0.125 octadecenoate + acyl-glycerophosphoethanolamine + 0.035 Iso-C13:0 + 0.015 heptadecanoate (n-C17:0) + 0.125 heptadecenoate (n-C17:1) + 0.06 pentadecenoate (n-C15:1) + 0.01 pentadecanoate (n-C15:0) (rxn13738)
- H2O + Phosphatidylglycerol <=> 0.065 Palmitate + 0.01 ocdca + 0.06 fa1 + 0.065 fa11 + 0.165 fa3 + 0.075 fa6 + 0.19 hexadecenoate + 0.125 octadecenoate + acyl-glycerophosphoglycerol + 0.035 Iso-C13:0 + 0.015 heptadecanoate (n-C17:0) + 0.125 heptadecenoate (n-C17:1) + 0.06 pentadecenoate (n-C15:1) + 0.01 pentadecanoate (n-C15:0) (rxn13739)
Consumed in:
- ATP + CoA + H+ + fa11 <=> PPi + AMP + fa11coa (rxn05252, EC 6.2.1.3)
- ATP + CoA + H+ + fa11 <=> PPi + AMP + Iso-C17:0 CoA (rxn10409, EC 6.2.1.3)
- Glycerol-3-phosphate + 0.024 Palmitate + 0.116 ocdca + 0.004 Myristic acid + 0.013 fa1 + 0.15 fa11 + 0.35 fa12 + 0.169 fa3 + 0.792 fa4 + 0.033 fa6 + 0.186 Fatty Acid (Anteiso-C19:0) + 0.063 Fatty Acid (C20:0) <=> 0.02 phosphatidate (Saureus) (rxn10872)
- 10.1 Palmitate + 7.7 fa11 + 18.1 fa12 + 19.3 fa3 + 32.7 fa4 + 4.7 fa6 <=> SA Free Fatty Acids (rxn10882)
- ATP + fa11 + ACP <=> PPi + AMP + Iso-C17:0 ACP (rxn13653, EC 6.2.1.20)